1-deoxy-D-xylulose 5-phosphate biosynthesis in Prochlorococcus marinus (strain NATL2A)

Class: Metabolic intermediate biosynthesis

Sub-pathway: 1-deoxy-D-xylulose 5-phosphate from D-glyceraldehyde 3-phosphate and pyruvate
Step 1 of 1: 1-deoxy-D-xylulose-5-phosphate synthase, gene dxs (PMN2A_0300), UniProt Q46L36, EC 2.2.1.7
  D-glyceraldehyde 3-phosphate + pyruvate + H(+) = 1-deoxy-D-xylulose 5-phosphate + CO2 [RHEA:12605]
  Cofactors: Mg(2+), thiamine diphosphate
  Function: Catalyzes the acyloin condensation reaction between C atoms 2 and 3 of pyruvate and glyceraldehyde 3-phosphate to yield 1-deoxy-D-xylulose-5-phosphate (DXP).
  Evidence for the pathway: by sequence model
